Sensing of cell death by myeloid C-type lectin receptors
Sensing of cell death by myeloid C-type lectin receptors. David Sancho, et al. Curr Opin Immunol. ;25(1):46-52. PMC4480265, F2

Both DNGR-1 and Mincle signal via Syk kinase in response to encounter with necrotic cells. Mincle/Syk signalling triggers the CARD9 axis that results in NF-κB activation and production of proinflammatory cytokines and chemokines. In contrast, Syk signalling downstream of DNGR-1 does not couple to NF-κB in DC for reasons that remain unclear but have to do in part with the aminoacid composition N-terminal to the tyrosine in the hemITAM motif []**. Detection of apoptotic cells by Mgl1 can result in an anti-inflammatory response via an unknown signalling pathway.

Automatic matches of the figure's words to Homo sapiens gene names (unchecked): CARD9, MALT1, TNF, CXCL1, CXCL2
